MNXR97021: Cystathione synthase

Reaction: O-phospho-L-homoserine + L-cysteine = L,L-cystathionine + phosphate
Mass and charge balanced.
Compounds:
- O-phospho-L-homoserine (MNXM1334; chebi:57590), C4H8NO6P, charge -2, SMILES [NH3+][C@@H](CCOP(=O)([O-])[O-])C(=O)[O-]
- L-cysteine (MNXM738068; chebi:35235), C3H7NO2S, charge 0, SMILES [NH3+][C@@H](CS)C(=O)[O-]
- L,L-cystathionine (MNXM319; chebi:58161), C7H14N2O4S, charge 0, SMILES [NH3+][C@@H](CCSC[C@H]([NH3+])C(=O)[O-])C(=O)[O-]
- phosphate (MNXM9; chebi:43474), HO4P, charge -2, SMILES [H]OP(=O)([O-])[O-]
EC numbers: 2.5.1; 2.5.1.-; 2.5.1.160 (plant cystathionine gamma-synthase); 2.5.1.48 (cystathionine gamma-synthase)

The same reaction in each source database:
- BiGG CYSTS_1 (Cystathione synthase): L-Cystathionine + Phosphate = L-Cysteine + O-Phospho-L-homoserine
- MetaCyc CYSPH-RXN: L-cysteine + O-phospho-L-homoserine => L-cystathionine + phosphate
- Rhea 80891: O-phospho-L-homoserine + L-cysteine = L,L-cystathionine + phosphate
- SABIO-RK 13007: L-Cysteine + O-Phospho-L-homoserine = Phosphate + L-Cystathionine
- ModelSEED rxn19343 (CYSPH-RXN.c): L-Cysteine + O-Phospho-L-homoserine = Phosphate + L-Cystathionine
- ModelSEED rxn19344 (CYSPH-RXN.d): L-Cysteine + O-Phospho-L-homoserine = Phosphate + L-Cystathionine
